Organism: Escherichia coli (strain K12 / DH10B)

Member: Acyl carrier protein, gene acpP (ECDH10B_1166), UniProt B1XA04
  Location: Cytoplasm
  Function: Carrier of the growing fatty acid chain in fatty acid biosynthesis.
  Evidence for the pathway: by sequence model
Member: 3-hydroxydecanoyl-[acyl-carrier-protein] dehydratase, gene fabA (ECDH10B_1024), UniProt B1X8Q8, EC 4.2.1.59, 5.3.3.14
  a (3R)-hydroxyacyl-[ACP] = a (2E)-enoyl-[ACP] + H2O [RHEA:13097]
  (3R)-hydroxydecanoyl-[ACP] = (2E)-decenoyl-[ACP] + H2O [RHEA:41860]
  (2E)-decenoyl-[ACP] = (3Z)-decenoyl-[ACP] [RHEA:23568]
  Location: Cytoplasm
  Function: Necessary for the introduction of cis unsaturation into fatty acids. Catalyzes the dehydration of (3R)-3-hydroxydecanoyl-ACP to E-(2)-decenoyl-ACP and then its isomerization to Z-(3)-decenoyl-ACP. Can catalyze the dehydratase reaction for beta-hydroxyacyl-ACPs with saturated chain lengths up to 16:0, being most active on intermediate chain length.
  Evidence for the pathway: by sequence model

Pathway: fatty acid biosynthesis (lipid metabolism) in Escherichia coli (strain K12 / DH10B).
